Possible Homo sapiens genes, matched automatically to the figure's text: AKT2, FOXO1, PPARG, INSR, IRS1, ESR1, AR

Caption: Model diagram of the effects of acute virilizing testosterone on the insulin pathway in tissues responsible for systemic insulin sensitivity. Components in red are upregulated. Components in green are downregulated. Solid arrows are significantly different. Dashed arrows reflect a trend in significance. AR, androgen receptor; ESR1, estrogen receptor α; FOXO1, forkhead box ortholog 1; INSR, insulin receptor; IRS1, insulin receptor substrate 1; mRNA: messenger RNA; pAKTSer473, phosphorylated(Ser473) AKT; pFOXO1Ser256, phosphorylated(Ser256) FOXO1; PI3K, phosphoinositide 3 kinase; PI3K 110 α, phosphoinositide 3 kinase 110 α subunit; PPARG, peroxisome proliferator activated receptor gamma; scWAT, subcutaneous white adipose tissue; TAKT, total AKT; T FOXO1, total FOXO1; VWAT, visceral white adipose tissue.
Paper: Virilizing doses of testosterone decrease circulating insulin levels and differentially regulate insulin signaling in liver and adipose tissue of females. Kadden H. Kothmann, et al. Am J Physiol Endocrinol Metab. 2021 Jun 1;320(6):E1107-E1118. PMC8285596, F8
Pathway figure: Virilizing doses of testosterone decrease circulating insulin levels and differentially regulate insulin signaling in liver and adipose tissue of females
